3-hydroxy-L-homotyrosine biosynthesis

Organisms with evidence: Aspergillus rugulosus
Source: MetaCyc
The source copy stores no step order; order and directions below are inferred from shared metabolites.

Reaction steps:
1. 3-(4-hydroxyphenyl)pyruvate + acetyl-CoA + H2O => 2-(4-hydroxybenzyl)-malate + coenzyme A + H+ (EC 2.3.3.-; RXN-16493)
   enzyme: 2-(4-hydroxybenzyl)-malate synthase [Aspergillus rugulosus], encoded by HtyA (K0E4E5)
2. 2-(4-hydroxybenzyl)-malate => 3-(4-hydroxybenzyl)-malate (EC 5.4.4.-; RXN-16494)
   enzyme: 2-(4-hydroxybenzyl)-malate isomerase [Aspergillus rugulosus], encoded by HtyD (K0E2G4)
3. 3-(4-hydroxybenzyl)-malate + NAD+ => 4-(4-hydroxyphenyl)-2-oxobutanoate + NADH + CO2 (EC 1.1.1.-; RXN-16495)
   enzyme: 3-(4-hydroxybenzyl)-malate dehydrogenase [Aspergillus rugulosus], encoded by HtyC (K0E689)
4. 4-(4-hydroxyphenyl)-2-oxobutanoate + an amino acid => L-homotyrosine + a 2-oxo acid (EC 2.6.1.-; RXN-16496)
   enzyme: 4-(4-hydroxyphenyl)-2-oxobutanoate transaminase [Aspergillus rugulosus], encoded by HtyB (K0E3V3)
5. L-homotyrosine + 2-oxoglutarate + oxygen => 3-hydroxy-L-homotyrosine + succinate + CO2 (EC 1.14.11.-; RXN-16497)
   enzyme: L-homotyrosine 3-hydroxylase [Aspergillus rugulosus], encoded by EcdG (K0E678)

Genes (5): HtyA, HtyD, HtyC, HtyB, EcdG

Identifier: PWY-7649
Pathway class: Other Amino Acid Biosynthesis
Expected taxonomic range: Fungi
